SRT2104
Mus musculus, Comparative Toxicogenomics Database, MeSH C584666

Effects on cell and tissue processes:
- SRT2104 inhibits the reaction [TNFSF11 protein results in increased positive regulation of osteoclast differentiation], in Bone Marrow, Macrophages, Cells, Cultured (PMID 26287518)
